Organism: Bos taurus
Type: enzyme
EC: 3.4.21.105
General function: Involved in serine-type peptidase activity
Specific function: Required for the control of apoptosis during postnatal growth. Essential for proteolytic processing of an antiapoptotic form of OPA1 which prevents the release of mitochondrial cytochrome c in response to intrinsic apoptoptic signals (By similarity).

Associated metabolites:
L-Histidine

Protein: Presenilins-associated rhomboid-like protein, mitochondrial (gene PARL, UniProt Q2KHV4, BMDBP01133)